Curated chemical-gene interactions, Comparative Toxicogenomics Database (part 2 of 3)
Organism: Homo sapiens

- [Rosiglitazone co-treated with TF protein co-treated with INS protein co-treated with Dexamethasone co-treated with 1-Methyl-3-isobutylxanthine co-treated with Hydrocortisone co-treated with the compound] results in increased expression of PPARG protein (PMID 33476690)
- [Rosiglitazone co-treated with TF protein co-treated with INS protein co-treated with Dexamethasone co-treated with 1-Methyl-3-isobutylxanthine co-treated with Hydrocortisone co-treated with the compound] results in increased expression of SREBF1 mRNA (PMID 33476690)
- [Rosiglitazone co-treated with TF protein co-treated with INS protein co-treated with Dexamethasone co-treated with 1-Methyl-3-isobutylxanthine co-treated with Hydrocortisone co-treated with the compound] results in increased expression of UCP1 mRNA (PMID 33476690)
- Rosmarinic Acid affects the reaction [[Rosiglitazone co-treated with TF protein co-treated with INS protein co-treated with Dexamethasone co-treated with 1-Methyl-3-isobutylxanthine co-treated with Hydrocortisone co-treated with the compound] results in increased expression of PPARGC1A mRNA] (PMID 33476690)
- [Rosmarinic Acid co-treated with Rosiglitazone co-treated with TF protein co-treated with INS protein co-treated with Dexamethasone co-treated with 1-Methyl-3-isobutylxanthine co-treated with Hydrocortisone co-treated with the compound] results in decreased expression of NFE2L2 mRNA (PMID 33476690)
- [Rosmarinic Acid co-treated with Rosiglitazone co-treated with TF protein co-treated with INS protein co-treated with Dexamethasone co-treated with 1-Methyl-3-isobutylxanthine co-treated with Hydrocortisone co-treated with the compound] results in decreased expression of TGFB1 mRNA (PMID 33476690)
- [Rosmarinic Acid co-treated with Rosiglitazone co-treated with TF protein co-treated with INS protein co-treated with Dexamethasone co-treated with 1-Methyl-3-isobutylxanthine co-treated with Hydrocortisone co-treated with the compound] results in increased expression of NFKBIA mRNA (PMID 33476690)
- Rosmarinic Acid inhibits the reaction [[Rosiglitazone co-treated with TF protein co-treated with INS protein co-treated with Dexamethasone co-treated with 1-Methyl-3-isobutylxanthine co-treated with Hydrocortisone co-treated with the compound] results in increased expression of PPARA mRNA] (PMID 33476690)
- Rosmarinic Acid inhibits the reaction [[Rosiglitazone co-treated with TF protein co-treated with INS protein co-treated with Dexamethasone co-treated with 1-Methyl-3-isobutylxanthine co-treated with Hydrocortisone co-treated with the compound] results in increased expression of PPARD mRNA] (PMID 33476690)
- Rosmarinic Acid inhibits the reaction [[Rosiglitazone co-treated with TF protein co-treated with INS protein co-treated with Dexamethasone co-treated with 1-Methyl-3-isobutylxanthine co-treated with Hydrocortisone co-treated with the compound] results in increased expression of PPARG protein] (PMID 33476690)
- Rosmarinic Acid inhibits the reaction [[Rosiglitazone co-treated with TF protein co-treated with INS protein co-treated with Dexamethasone co-treated with 1-Methyl-3-isobutylxanthine co-treated with Hydrocortisone co-treated with the compound] results in increased expression of SREBF1 mRNA] (PMID 33476690)
- Rosmarinic Acid inhibits the reaction [[Rosiglitazone co-treated with TF protein co-treated with INS protein co-treated with Dexamethasone co-treated with 1-Methyl-3-isobutylxanthine co-treated with Hydrocortisone co-treated with the compound] results in increased expression of UCP1 mRNA] (PMID 33476690)
- [the compound co-treated with Tetrachlorodibenzodioxin] results in increased expression of IRF1 mRNA (PMID 14761676)
- the compound promotes the reaction [tamibarotene results in increased expression of ITGAM protein] (PMID 11201846)
- ITGB3 inhibits the reaction [bisphenol A inhibits the reaction [the compound inhibits the reaction [NCOR1 protein binds to and results in decreased activity of THRB protein]]] (PMID 22227104)
- ITGB3 inhibits the reaction [bisphenol A inhibits the reaction [the compound inhibits the reaction [NCOR2 protein binds to and results in decreased activity of THRB protein]]] (PMID 22227104)
- [the compound co-treated with Tetrachlorodibenzodioxin] results in decreased expression of KRT13 mRNA (PMID 14761676)
- Amiodarone promotes the reaction [the compound results in increased expression of LDLR mRNA] (PMID 9712728)
- desethylamiodarone promotes the reaction [the compound results in increased expression of LDLR mRNA] (PMID 9712728)
- [the compound co-treated with Tetrachlorodibenzodioxin] results in decreased expression of LTB4R mRNA (PMID 14761676)
- (4-(4-hydroxy-3-isopropyl-5-(4-nitrophenylethynyl)benzyl)-3,5-dimethylphenoxy)acetic acid inhibits the reaction [the compound results in increased expression of MMP11 mRNA] (PMID 21815645)
- SJ 000311413 inhibits the reaction [the compound results in increased expression of MMP11 mRNA] (PMID 21815645)
- bisphenol A inhibits the reaction [[the compound co-treated with NCOA1 protein] results in increased activity of THRB protein] (PMID 22227104)
- [the compound co-treated with NCOA1 protein] results in increased activity of THRB protein (PMID 22227104)
- the compound promotes the reaction [NCOA2 protein binds to THRA protein] (PMID 29146198)
- the compound promotes the reaction [NCOA2 protein binds to THRB protein] (PMID 29146198)
- the compound promotes the reaction [THRA protein binds to NCOA2 protein] (PMID 31566444)
- the compound promotes the reaction [THRB protein binds to NCOA2 protein] (PMID 31566444)
- 2-(2-amino-3-methoxyphenyl)-4H-1-benzopyran-4-one inhibits the reaction [the compound inhibits the reaction [THRB protein binds to NCOR1 protein]] (PMID 22227104)
- AG 1879 inhibits the reaction [the compound inhibits the reaction [THRB protein binds to NCOR1 protein]] (PMID 22227104)
- bisphenol A inhibits the reaction [the compound inhibits the reaction [NCOR1 protein binds to and results in decreased activity of THRB protein]] (PMID 22227104)
- bisphenol A inhibits the reaction [the compound inhibits the reaction [THRB protein binds to NCOR1 protein]] (PMID 22227104)
- SRC inhibits the reaction [bisphenol A inhibits the reaction [the compound inhibits the reaction [NCOR1 protein binds to and results in decreased activity of THRB protein]]] (PMID 22227104)
- tetraiodothyroacetic acid inhibits the reaction [the compound inhibits the reaction [THRB protein binds to NCOR1 protein]] (PMID 22227104)
- the compound inhibits the reaction [NCOR1 protein binds to and results in decreased activity of THRB protein] (PMID 22227104)
- the compound inhibits the reaction [THRB protein binds to NCOR1 protein] (PMID 22227104)
- 2-(2-amino-3-methoxyphenyl)-4H-1-benzopyran-4-one inhibits the reaction [the compound inhibits the reaction [THRB protein binds to NCOR2 protein]] (PMID 22227104)
- AG 1879 inhibits the reaction [the compound inhibits the reaction [THRB protein binds to NCOR2 protein]] (PMID 22227104)
- bisphenol A inhibits the reaction [the compound inhibits the reaction [THRB protein binds to NCOR2 protein]] (PMID 22227104)
- SRC inhibits the reaction [bisphenol A inhibits the reaction [the compound inhibits the reaction [NCOR2 protein binds to and results in decreased activity of THRB protein]]] (PMID 22227104)
- tetraiodothyroacetic acid inhibits the reaction [the compound inhibits the reaction [THRB protein binds to NCOR2 protein]] (PMID 22227104)
- the compound inhibits the reaction [THRB protein binds to NCOR2 protein] (PMID 22227104)
- the compound binds to and results in increased activity of NR1I2 protein (PMID 33049310)
- [the compound co-treated with Tetrachlorodibenzodioxin] results in decreased expression of NUP214 mRNA (PMID 14761676)
- (4-(4-hydroxy-3-isopropyl-5-(4-nitrophenylethynyl)benzyl)-3,5-dimethylphenoxy)acetic acid inhibits the reaction [the compound results in increased expression of PCK1 mRNA] (PMID 21815645)
- SJ 000311413 inhibits the reaction [the compound results in increased expression of PCK1 mRNA] (PMID 21815645)
- the compound analog inhibits the reaction [POLD3 protein binds to PCNA protein] (PMID 22383522)
- Resveratrol promotes the reaction [the compound results in increased expression of PDK4 mRNA] (PMID 23209300)
- [the compound co-treated with Tetrachlorodibenzodioxin] results in decreased expression of POLG mRNA (PMID 14761676)
- the compound inhibits the reaction [Acetaminophen results in decreased expression of PPARA mRNA] (PMID 35662663)
- the compound binds to and results in increased activity of PPARG protein (PMID 33049310)
- 4-OH-2',3,3',4',5'-pentachlorobiphenyl inhibits the reaction [the compound results in increased expression of PSCA mRNA] (PMID 14761676)
- Polychlorinated Biphenyls inhibits the reaction [the compound results in increased expression of PSCA mRNA] (PMID 14761676)
- Tetrachlorodibenzodioxin promotes the reaction [the compound results in increased expression of PSCA mRNA] (PMID 14761676)
- Tetrachlorodibenzodioxin promotes the reaction [the compound results in increased expression of PSCA protein] (PMID 14761676)
- 4-OH-2',3,3',4',5'-pentachlorobiphenyl inhibits the reaction [the compound results in increased expression of PSG7 mRNA] (PMID 14761676)
- Polychlorinated Biphenyls inhibits the reaction [the compound results in increased expression of PSG7 mRNA] (PMID 14761676)
- Tetrachlorodibenzodioxin promotes the reaction [the compound results in increased expression of PSG7 mRNA] (PMID 14761676)
- RAP1A protein promotes the reaction [mono-(2-ethylhexyl)phthalate results in decreased expression of the compound] (PMID 38522500)
- Resveratrol inhibits the reaction [the compound results in decreased expression of SLC15A1 mRNA] (PMID 26394120)
- Resveratrol inhibits the reaction [the compound results in decreased expression of SLC15A1 protein] (PMID 26394120)
- bisphenol A inhibits the reaction [SLC16A2 protein results in increased uptake of the compound] (PMID 28119167)
- bosutinib inhibits the reaction [SLC16A2 protein results in increased uptake of the compound] (PMID 28119167)
- Dasatinib inhibits the reaction [SLC16A2 protein results in increased uptake of the compound] (PMID 28119167)
- Desipramine inhibits the reaction [SLC16A2 protein results in increased uptake of the compound] (PMID 28119167)
- Genistein inhibits the reaction [SLC16A2 protein results in increased uptake of the compound] (PMID 28119167)
- Imatinib Mesylate inhibits the reaction [SLC16A2 protein results in increased uptake of the compound] (PMID 28119167)
- Indocyanine Green inhibits the reaction [SLC16A2 protein results in increased uptake of the compound] (PMID 28119167)
- Meclofenamic Acid inhibits the reaction [SLC16A2 protein results in increased uptake of the compound] (PMID 28119167)
- Phloretin inhibits the reaction [SLC16A2 protein results in increased uptake of the compound] (PMID 28119167)
- SLC16A2 protein results in increased uptake of the compound (PMID 28119167)
- Sulfobromophthalein inhibits the reaction [SLC16A2 protein results in increased uptake of the compound] (PMID 28119167)
- (4-(4-hydroxy-3-isopropyl-5-(4-nitrophenylethynyl)benzyl)-3,5-dimethylphenoxy)acetic acid inhibits the reaction [the compound results in increased expression of SLC16A6 mRNA] (PMID 21815645)
- (4-(4-hydroxy-3-isopropyl-5-(4-nitrophenylethynyl)benzyl)-3,5-dimethylphenoxy)acetic acid inhibits the reaction [the compound results in increased expression of SLC51B mRNA] (PMID 21815645)
- the compound inhibits the reaction [Paraquat results in decreased expression of SOD1 mRNA] (PMID 16738222)
- the compound inhibits the reaction [THRA protein results in increased expression of SOD1 mRNA] (PMID 16738222)
- the compound inhibits the reaction [THRB protein results in increased expression of SOD1 mRNA] (PMID 16738222)
- Ammonium Chloride inhibits the reaction [[THRA protein co-treated with the compound] results in decreased expression of SQSTM1 protein] (PMID 24262987)
- Chloroquine inhibits the reaction [[THRA protein co-treated with the compound] results in decreased expression of SQSTM1 protein] (PMID 24262987)
- [THRA protein co-treated with the compound] results in decreased expression of SQSTM1 protein (PMID 24262987)
- SULT1A1 gene polymorphism affects the sulfation of the compound (PMID 11739018)
- SULT1A1 protein results in increased sulfation of the compound (PMID 11739018)
- the compound inhibits the reaction [SULT1A1 protein results in increased sulfation of 4-nitrophenol] (PMID 15531517)
- the compound inhibits the reaction [SULT1A3 protein results in increased sulfation of Dopamine] (PMID 15531517)
- SULT4A1 protein results in increased metabolism of the compound (PMID 12039030)
- SJ 000311413 inhibits the reaction [the compound results in increased expression of TCIM mRNA] (PMID 21815645)
- 2,2',4,4'-tetrabromodiphenyl ether analog affects the reaction [the compound binds to THRA protein] (PMID 23402801)
- 4,4'-bisphenol F inhibits the reaction [the compound binds to THRA protein] (PMID 29146198)
- (4-(4-hydroxy-3-isopropyl-5-(4-nitrophenylethynyl)benzyl)-3,5-dimethylphenoxy)acetic acid inhibits the reaction [the compound results in increased expression of THRA mRNA] (PMID 12109914)
- bisphenol A inhibits the reaction [the compound binds to THRA protein] (PMID 29146198)
- bisphenol A inhibits the reaction [the compound results in increased activity of THRA protein] (PMID 12414890)
- bisphenol S inhibits the reaction [the compound binds to THRA protein] (PMID 29146198)
- daidzein promotes the reaction [the compound results in increased activity of THRA protein] (PMID 29688519)
- Genistein promotes the reaction [the compound results in increased activity of THRA protein] (PMID 29688519)
- KB 130015 inhibits the reaction [the compound binds to and results in increased activity of THRA protein] (PMID 11806713)
- pentabromodiphenyl ether analog inhibits the reaction [the compound binds to THRA protein] (PMID 23402801)
- Polybrominated Biphenyls metabolite inhibits the reaction [the compound results in increased activity of THRA protein] (PMID 19672399)
- tetrabromobisphenol A inhibits the reaction [the compound binds to THRA protein] (PMID 22086976)
- tetrabromobisphenol A inhibits the reaction [the compound results in increased activity of THRA protein] (PMID 15680168, 19672399)
- tetrachlorodian inhibits the reaction [the compound results in increased activity of THRA protein] (PMID 15680168)
- THRA protein affects the reaction [the compound inhibits the reaction [Silicon Dioxide results in increased expression of TNF mRNA]] (PMID 32223187)
- THRA protein affects the reaction [the compound inhibits the reaction [Silicon Dioxide results in increased secretion of TNF protein]] (PMID 32223187)
- tribromodiphenyl ether 28 analog affects the reaction [the compound binds to THRA protein] (PMID 23402801)
- the compound binds to and results in increased activity of THRA protein (PMID 11806713, 33049310)
- 2,2',4,4'-tetrabromodiphenyl ether analog affects the reaction [the compound binds to THRB protein] (PMID 23402801)
- 2,2',4,4'-tetrabromodiphenyl ether metabolite inhibits the reaction [the compound binds to THRB protein] (PMID 29409039)
- 2,3,4,7,8-pentachlorodibenzofuran inhibits the reaction [the compound results in increased expression of THRB mRNA] (PMID 18795168)
- 2,4,6-tribromophenol inhibits the reaction [the compound binds to THRB protein] (PMID 29409039)
- 2,4,6-trichlorophenol inhibits the reaction [the compound binds to THRB protein] (PMID 29409039)
- 2,4,6-triiodophenol inhibits the reaction [the compound binds to THRB protein] (PMID 29409039)
- 4,4'-bisphenol F inhibits the reaction [the compound binds to THRB protein] (PMID 29146198)
- (4-(4-hydroxy-3-isopropyl-5-(4-nitrophenylethynyl)benzyl)-3,5-dimethylphenoxy)acetic acid inhibits the reaction [the compound results in increased expression of THRB mRNA] (PMID 12109914)
- 4-nonylphenol inhibits the reaction [the compound results in increased activity of THRB protein] (PMID 31077750)
- 4-OH-2',3,3',4',5'-pentachlorobiphenyl inhibits the reaction [the compound results in increased expression of THRB mRNA] (PMID 18795168)
- 6-OH-BDE-47 inhibits the reaction [the compound binds to THRB protein] (PMID 29409039)
- Amiodarone inhibits the reaction [the compound results in increased activity of THRB protein] (PMID 31077750)
- bisphenol A analog inhibits the reaction [the compound binds to THRB protein] (PMID 29409039)
- bisphenol AF inhibits the reaction [the compound binds to THRB protein] (PMID 29409039)
- bisphenol A inhibits the reaction [the compound binds to THRB protein] (PMID 29146198, 29409039)
- bisphenol A inhibits the reaction [the compound results in increased activity of THRB protein] (PMID 12414890, 19457453, 29763311)
- bisphenol S analog inhibits the reaction [the compound binds to THRB protein] (PMID 29409039)
- bisphenol S analog inhibits the reaction [the compound results in increased activity of THRB protein] (PMID 29763311)
- bisphenol S inhibits the reaction [the compound binds to THRB protein] (PMID 29146198, 29409039)
- bisphenol S inhibits the reaction [the compound results in increased activity of THRB protein] (PMID 29763311)
- cyhalothrin inhibits the reaction [the compound results in increased activity of THRB protein] (PMID 28531659)
- daidzein promotes the reaction [the compound results in increased activity of THRB protein] (PMID 29688519)
- deoxynivalenol inhibits the reaction [the compound results in increased activity of THRB protein] (PMID 31077750)
- desethylamiodarone inhibits the reaction [the compound binds to THRB protein alternative form] (PMID 12538616)
- Genistein promotes the reaction [the compound results in increased activity of THRB protein] (PMID 29688519)
- KB 130015 inhibits the reaction [the compound binds to and results in increased activity of THRB protein] (PMID 11806713)
- methoxyacetic acid promotes the reaction [the compound results in increased activity of THRB protein] (PMID 15103026, 18486176)
- pentabromodiphenyl ether analog inhibits the reaction [the compound binds to THRB protein] (PMID 23402801)
- pentabromophenol inhibits the reaction [the compound binds to THRB protein] (PMID 29409039)
- Polybrominated Biphenyls metabolite inhibits the reaction [the compound results in increased activity of THRB protein] (PMID 19672399)
- systhane inhibits the reaction [the compound results in increased activity of THRB protein] (PMID 28531659)
- T-2 Toxin inhibits the reaction [the compound results in increased activity of THRB protein] (PMID 31077750)
- tetrabromobisphenol A inhibits the reaction [the compound binds to THRB protein] (PMID 29409039)
- tetrabromobisphenol A inhibits the reaction [the compound results in increased activity of THRB protein] (PMID 15680168, 19457453, 19672399)
- tetrachlorodian analog inhibits the reaction [the compound binds to THRB protein] (PMID 29409039)
- tetrachlorodian inhibits the reaction [the compound results in increased activity of THRB protein] (PMID 15680168, 19457453)
- Thyroxine inhibits the reaction [the compound binds to THRB protein] (PMID 29409039)
- Tretinoin inhibits the reaction [the compound results in increased activity of THRB protein] (PMID 31077750)
- tribromodiphenyl ether 28 analog affects the reaction [the compound binds to THRB protein] (PMID 23402801)
- Triclosan inhibits the reaction [the compound binds to THRB protein] (PMID 29409039)
- the compound binds to and results in increased activity of THRB protein (PMID 11806713, 33049310)
- Zearalenone inhibits the reaction [the compound results in increased activity of THRB protein] (PMID 31077750)
- [the compound co-treated with Tetrachlorodibenzodioxin] results in increased expression of TMEM184B mRNA (PMID 14761676)
- the compound inhibits the reaction [Silicon Dioxide results in increased expression of TNF mRNA] (PMID 32223187)
- the compound inhibits the reaction [Silicon Dioxide results in increased secretion of TNF protein] (PMID 32223187)
- 4-OH-2',3,3',4',5'-pentachlorobiphenyl inhibits the reaction [the compound results in increased expression of TNFRSF9 mRNA] (PMID 14761676)
- Polychlorinated Biphenyls inhibits the reaction [the compound results in increased expression of TNFRSF9 mRNA] (PMID 14761676)
- Tetrachlorodibenzodioxin promotes the reaction [the compound results in increased expression of TNFRSF9 mRNA] (PMID 14761676)
- Tetrachlorodibenzodioxin promotes the reaction [the compound results in increased expression of TNFRSF9 protein] (PMID 14761676)
- 4-OH-2',3,3',4',5'-pentachlorobiphenyl inhibits the reaction [the compound results in increased expression of TRAF1 mRNA] (PMID 14761676)
- Polychlorinated Biphenyls inhibits the reaction [the compound results in increased expression of TRAF1 mRNA] (PMID 14761676)
- Tetrachlorodibenzodioxin promotes the reaction [the compound results in increased expression of TRAF1 mRNA] (PMID 14761676)
- Tetrachlorodibenzodioxin promotes the reaction [the compound results in increased expression of TRAF1 protein] (PMID 14761676)
- TSHB protein results in increased secretion of the compound (PMID 11288978)

Compound: Triiodothyronine (MeSH D014284)
